Category: Premature ovarian failure
Organism: Homo sapiens
Source: UniProt keyword, keyword

Members (28):
- AARS2, BMP15, BNC1, DIAPH2, ERCC6, FANCM, FIGLA, FMR1, FOXL2, GDF9, HFM1, HSF2BP, KASH5, MCM8, MEIOB, MGA, MSH4, MSH5, NOBOX, NR5A1, POF1B, SIX6OS1, SPATA22, STAG3, SYCE1, SYCP2L, TP63, XRCC2